Increased, Induced Mutations in Critical Genes leads to Clonal Expansion/Cell Proliferation, to form Altered Hepatic Foci (AHF)
Key event relationship 549, AOP-Wiki
Upstream event: Increased, Induced Mutations in Critical Genes
Downstream event: Clonal Expansion/Cell Proliferation, to form Altered Hepatic Foci (AHF)

Part of:
- AFB1: Mutagenic Mode-of-Action leading to Hepatocellular Carcinoma (HCC) (AOP 46)

Description:
There is no direct evidence addressing AFB1 induced critical gene mutations and the subsequent induction of AHF. However, in general the progression from chemical exposure to pre-neoplastic lesions appears to include six general mechanisms: 1) decrease in the activity of the Keap1/Nrf2/ARE pathway; 2) decrease in p53 function leading to increased survival in the presence of genomic instability; 3) changes in the tumor microenvironment within cells; 4) alterations in apoptosis; 5) changes in Wnt/b-catenin signaling, and 6) gene expression changes that may be related to cancer promotion/progression. [24-36] In addition to these six possible mechanisms, epigenetic changes in DNA methylation may occur and may be related to the progression of cancer. [37-41]

Biological plausibility:
AFB1 induces G:C to T:A transversions. The third nucleotide in codon 249 of the p53 gene is a guanine and is a preferred binding target for AFB1 metabolites. In humans, some evidence exists that this codon is a mutational hot spot in liver cancers in people exposed to AFB1. (Puisieux et al., 1991). Although there is a large literature describing mutations in this location in humans and the corresponding p53 codon 247 in rodents, whether these mutations by themselves actually lead to tumors is unknown. (Lee et al., 1998) In vitro data collected from two human cell lines suggest that doses of AFB1 sufficient to induce DNA damage also induce an incomplete cell cycle checkpoint response, likely involving p53; this suggests a potential mechanism that might ultimately lead to tumor formation in vivo.(Gursoy-Yuzugullu et al., 2011). In rats, Ki-ras codon 12 mutations observed after AFB1 dosing may also be associated with hyperplastic foci to a greater extent than in hepatocellular carcinomas (HCCs), suggesting some change in the mutational spectrum during tumor development. (Tokusashi et al., 1994)
In general, the exact origin of cells that form altered hepatic foci (AHF) is not known with certainty. (Sell, 1993, 2002; Sell and Leffert, 2008). Four types of cells in the liver are thought to be capable of becoming tumor cells: 1) mature hepatocytes, 2) bile duct progenitor cells, 3) ductular bipolar progenitor cells, and 4) periductular stem cells. Pre-neoplastic foci and HCCs likely form from the last two cell types. [6] In rats, pre-neoplastic foci expressing the placental form of GST appear to be descended from hepatocytes. (Bralet et al., 2002; Avril et al., 2004; Gournay et al., 2002).
However, Sell (2008) has criticized the hypothesis the HCC arise by de-differentiation of hepatocytes and suggested the cellular origin of HCC may be liver stem cells undergoing an arrest of maturation. Trosko (2014) has considered de-differentiation in light of one of the emerging “Hallmarks of Cancer”—alterations of cellular metabolism—and argues that the likelihood of cancer arising through de-differentiation is vanishingly small. (Hanahan and Weinberg, 2011; Trosko and Kang, 2012; Trosko, 2013, 2014). The questions of the origin of the progenitor cells that replace hepatocytes after liver injury and the origin of liver cancer stem cells are the subjects of intense research. (Gong et al., 2013; Jia et al., 2013; Miyajima et al., 2014; Rehman et al., 2014; Shin and Kaestner, 2014; Tanimizu and Mitaka, 2014). The cyotokine IL-6 may be involved in the transformation of hepatic progenitor cells into cancer stem cells. (Dang et al., 2014; He et al., 2013). In addition, Dragan et al. (1994) observed that the increase in BrdU labeling, indicating cell proliferation, occurred to a greater extent in altered hepatic foci (AHF).
There is no direct evidence addressing AFB1 induced critical gene mutations and the subsequent induction of AHF. However, in general the progression from chemical exposure to pre-neoplastic lesions appears to include six general mechanisms: 1) decrease in the activity of the Keap1/Nrf2/ARE pathway; 2) decrease in p53 function leading to increased survival in the presence of genomic instability; 3) changes in the tumor microenvironment within cells; 4) alterations in apoptosis; 5) changes in Wnt/β-catenin signaling, and 6) gene expression changes that may be related to cancer promotion/progression (Miyajima et al., 2014; Gong et al., 2013; Jia et al., 2013; Dang et al., 2014; He et al., 2013; Caballero et al., 2004; Ma and He, 2012; Gross-Steinmeyer and Eaton, 2012; Liby et al., 2008; Yates et al., 2007; Liby and Sporn, 2012; Ikeda et al., 2004; Haridas et al., 2004). In addition to these six possible mechanisms, epigenetic changes in DNA methylation may occur and may be related to the progression of cancer (Kwak et al., 2001; Honda et al., 2011; Shelton and Jaiswal, 2013; Fabregat, 2009; Zhang et al., 2003).
The following is an overview of these 6 general biological processes that appear to be involved in the progression of mutant cells (whether occurring as the result of direct chemical induction or increased due other events such as cell proliferation and clonal expansion of spontaneously occurring mutant cells) to AHF and pre-neoplastic lesions.
Decrease in p53 Function
A defective p53 gene may contribute to telomere dysfunction. Continuous hepatocyte renewal may be associated with telomere shortening and chromosomal instability [42-44]. In transgenic mice, telomere dysfunction enhanced tumor initiation but interfered with tumor progression/promotion. However, p53 mutation leading to inactivation of the gene, in combination with telomere dysfunction and increased hepatocyte turnover, may increase the risk of HCC (Zhang et al., 2006, 2012; Wu et al., 2013; Pogribny et al., 2011; Farazi et al., 2003).
The Tumor Microenvironment
Intracellular signaling mechanisms are involved in the creation of tumor microenvironment. (Hanahan and Weinberg, 2011). These include alterations in cellular circuits governing proliferation, differentiation, motility, and viability. The x gene is one of the four genes in the Hepatitis B Virus (HBV) genome that is capable of trans-activating cellular genes to contribute to the development of a tumor microenvironment (Brechot et al., 2000, 2010). The x gene can be expressed through stable transfection into LE/6 cells, a cell line derived from hepatic oval cells harvested from rats fed a choline-deficient diet. When LE/6 cells that were transfected with HBx and injected into nude mice administered a single dose of 240 μg/kg AFB1 by IP injection, or in the drinking water continuously for 16 weeks, the mice developed HCC from these rat liver stem cells, indicative of the stem cell-origin of HCC and suggesting that HBV and x expression may foster a tumor microenvironment.
TGF-β has a dual effect on hepatocytes—inhibiting proliferation and inducing apoptosis. Experiments using TGF-β null mutant mice show that this signal is required for normal development and appears to be involved in destruction of damaged cells in the liver. TGF-β 1 also mediates interferon-induced apoptosis in AHF in rats. In rats, AFB1 altered biological processes in hepatic stem-like cells related to cell motion, cell adhesion, immune response, and signal transduction (Yang et al., 2014). Reduced levels of TGF-β produce an increase in E-cadherin and reduce cellular motility, one of the intracellular networks associated with the cancer hallmark of invasion and metastasis (Fransvea et al., 2008).
Effects on Apoptotic Signaling
TGF-β normally inhibits growth and proliferation and induces apoptosis of damaged cells. In primary rat hepatocytes and a cell line (NRML) derived from these primary rat cells, TGF-β inhibited cell proliferation measured by DNA synthesis and the ability to form colonies. In vitro treatment of NRML cells with AFB1 blocked the TGF-β-mediated inhibition of cell growth and proliferation (McMahon et al., 1986). AFB1 transformed cells were also resistant to the growth-inhibiting effects of tumor necrosis factor-alpha (TNF-α) (Chapekar et al., 1989). However, BL9 cells, derived from rat hepatocytes transformed with reactive metabolites if activated AFB1, retained the sensitivity to the inhibitory effects of TGF-β on cell growth.
The product of the p53 gene mutated at codon 249 may itself impair the apoptotic process. In Hep3B human hepatoma cells, transfection with mutant p53 (p53mt249) increased transcription of insulin-like growth factor II (IGF-II). Wild-type p53 inhibited binding of the TATA-box binding protein (TBP) and the Sp1 transcription factors to the IGF-II promoter, possibly by binding to this promoter. However, p53mt249 increased the formation of transcription complexes, possibly due to lack of binding to the promoter. Chang liver cells show characteristics of hepatocytes; transfection with p53mt249 or addition of IGF-II blocked apoptosis mediated by TNF-α or the HBV x gene (Lee et al., 2000).
Adult tree shrews were administered AFB1 at 150 μg/kg/d five times weekly for 105 weeks. Interim sacrifices were performed every 30 weeks to observe liver histopathology, specifically immunohistochemical staining for p53, bcl-2, and bax, proteins in the p53 pathway that leads to apoptosis (Duan et al., 2005). Immunohistochemistry was also conducted to visualize survivin, a protein that acts directly on caspases to inhibit the activity of caspase-3 and caspase-7 to block the terminal pathway of apoptosis (Cheung et al., 2013). Terminal deoxynucleotidyl transferase dUTP nick end labeling (TUNEL) staining was used to detect apoptotic cells.
Bcl-2 and bax were observed in the livers of less than 10% of treated animals at 30 weeks. This result seems somewhat paradoxical because these proteins are intermediates in the p53 apoptotic pathway; however, the determinant of apoptotic progression may be the bcl-2 / bax ratio (Korsmeyer et al., 1993). The actions of survivin occur much later in the apoptotic pathway and this protein was detected in 40% of livers. Also, the apoptotic index measured by TUNEL was increased significantly at 30 weeks (Duan et al., 2005).
Wnt/β-catenin Signaling
Wnt/β-catenin signaling is a key determinant of liver cell proliferation and eventual differentiation to mature hepatocytes or cholangiocytes. This signaling cascade is generally inactive in healthy adult liver save for a small periportal region of a hepatic lobule. Hepatocytes in this region have constitutively active β-catenin that in turn regulates expression of genes associated with ammonia and xenobiotic metabolism (Monga, 2014). An increase in Wnt/β-catenin signaling appears to play a role in the development of hepatocellular cancers, and mutations in the β-catenin gene have been observed in HCCs from humans (Laurent-Puig and Zucman-Rossi, 2006; Devereux et al., 2001). In areas of high AFB1 exposure in China, β-catenin was overexpressed in a higher proportion of liver samples from HCC patients than in Malaysia where AFB1 exposure is lower (Chen Ban et al., 2004).
Paradoxically, AFB1 appears to increase microRNA-33a, which in turn down-regulates β-catenin (Fang et al., 2013). However, this study was conducted in human cancer cell lines and the signaling pathways in such cells may be considerably different than they are in vivo.
Genomic Changes in Response to AFB1
Administration of AFB1 to rat hepatic stem-like WB-F344 cells derived from oval cells produced changes in pathways related to TGF-β signaling, Wnt signaling, MAPK signaling, regulation of the cytoskeleton, cell adhesion, changes in energy metabolism, and ECM-receptor interaction (Yang et al., 2014). A number of these can be conceptually linked to the hallmarks of cancer (Hanahan and Weinberg, 2011). In another study, the AFB1-induced transcriptome, measured by RNA-Seq with increased resolution and sensitivity was compared to microarrays for pathways with differentially expressed genes, such as glutathione metabolism, cell cycle dysregulation, cancer pathways, Nrf2-mediated oxidative stress, and ten various intermediary and amino acid metabolism pathways (Merrick et al., 2013).

Empirical evidence:
In rats administered AFB1 then treated with oltipraz, decreases in the frequency of gamma-glutamyl transferase positive (GGT+) foci, the number of foci observed, and the size of the foci were all demonstrated, as well as decreased tumor incidence one to two years later (Roebuck et al., 1991). In rats treated with a single dose of 5 mg/kg AFB1, a progressive increase in the number and size of tigroid cell foci and neoplastic nodules was observed over a two-year period following dosing. Within these foci and nodules, the mitotic index was 100-fold higher than in the surrounding liver parenchyma (Bannasch et al., 1985).

Uncertainties and inconsistencies:
There is no direct information as to whether AFB1 induced mutations in critical genes leads to cellular proliferation and clonal expansion of mutant cells. It is known, however that the Hepatitis B virus plays a large role in the development of HCC in many endemic AFB1 regions, and viral infection is thought to interact with AFB1 exposure increasing the possibility that individual cells progress down the pathway to tumor formation. It seems reasonable that this infection may contribute to increased cell proliferation which could contribute to more clonal expansion (and, therefore, an increase in tumor formation) of AFB1-induced critical cancer gene mutant cells. It might also contribute to inflammation and increased cell proliferation which could result in an increased number of spontaneously mutant cells containing mutants in cancer critical genes (such as p53) thus also resulting in HCC (via a non-mutagenic MOA). This interaction between AFB1 and viral infection has motivated much research (Chittmittrapap et al., 2013; Farazi et al., 2006; Gouas et al., 2010; Kew 2003).

Quantitative understanding:
While studies have been conducted to quantitate clonal expansion and pre-neoplastic foci following exposure to AFB1, there are no studies that evaluate the quantitative relationship between cells carrying critical cancer gene mutations and clonal expansion/pre-neoplastic foci. This is primarily due to the lack of appropriate techniques. The chemoprevention data, however, indicate that the relationship between induced mutations in critical genes and AHF is likely not a linear one; additional data, such as with ACB-PCR techniques (Parsons et al., 2010), collected in a carefully designed study, could address this.

Taxonomic applicability:
In mammals, the identification of AHF as a pre-neoplastic lesion has been recognized for many years as part of the general etiology of HCC (Beer and Pitot, 1987; Dragan et al., 1995; Goldsworthy et al., 1986; Pitot et al., 1990; Sargent et al., 1989). In rats, the presence of AHF with altered growth characteristics has been observed in a number of studies (Bannasch et al., 1985; Fischer, 1986; Fischer et al., 1987; Gil et al., 1988; Godlewski et al., 1985; Manson et al., 1984; Newberne, 1976; Nishizumi et al., 1977; Roebuck et al., 1991; Youngman and Campbell, 1992). The mechanisms involved in the formation of AHF appear to be generalizable across animals and likely apply to fish and birds as well as mammals.

References:
1. Puisieux A, Lim S, Groopman J, and Ozturk M. Selective targeting of p53 gene mutational hotspots in human cancers by etiologically defined carcinogens. Cancer Res. 1991, Nov 11;51(22):6185-9.
2. Besaratinia A, Kim S-I, Hainaut P, and Pfeifer GP. In vitro recapitulating of TP53 mutagenesis in hepatocellular carcinoma associated with dietary aflatoxin B1 exposure. Gastroenterology. 2009, Sep;137(3):1127-37, 1137.e1-5.
3. Chittmittrapap S, Chieochansin T, Chaiteerakij R, Treeprasertsuk S, Klaikaew N, Tangkijvanich P, et al. Prevalence of aflatoxin induced p53 mutation at codon 249 (R249s) in hepatocellular carcinoma patients with and without hepatitis B surface antigen (HBsAg). Asian Pac J Cancer Prev. 2013;14(12):7675-9.
4. Denissenko MF, Koudriakova TB, Smith L, O'Connor TR, Riggs AD, and Pfeifer GP. The p53 codon 249 mutational hotspot in hepatocellular carcinoma is not related to selective formation or persistence of aflatoxin B1 adducts. Oncogene. 1998, Dec 12;17(23):3007-14.
5. Hussain SP, Schwank J, Staib F, Wang XW, and Harris CC. TP53 mutations and hepatocellular carcinoma: insights into the etiology and pathogenesis of liver cancer. Oncogene. 2007, Apr 4;26(15):2166-76.
6. Andersen ME, Preston RJ, Maier A, Willis AM, and Patterson J. Dose-response approaches for nuclear receptor-mediated modes of action for liver carcinogenicity: Results of a workshop. Crit Rev Toxicol. 2014, Jan;44(1):50-63.
7. Budinsky RA, Schrenk D, Simon T, Van den Berg M, Reichard JF, Silkworth JB, et al. Mode of action and dose-response framework analysis for receptor-mediated toxicity: The aryl hydrocarbon receptor as a case study. Crit Rev Toxicol. 2014, Jan;44(1):83-119.
8. Corton JC, Cunningham ML, Hummer BT, Lau C, Meek B, Peters JM, et al. Mode of action framework analysis for receptor-mediated toxicity: The peroxisome proliferator-activated receptor alpha (PPARα) as a case study. Crit Rev Toxicol. 2014, Jan;44(1):1-49.
9. Elcombe CR, Peffer RC, Wolf DC, Bailey J, Bars R, Bell D, et al. Mode of action and human relevance analysis for nuclear receptor-mediated liver toxicity: A case study with phenobarbital as a model constitutive androstane receptor (CAR) activator. Crit Rev Toxicol. 2014, Jan;44(1):64-82.
10. Johnson NM, Egner PA, Baxter VK, Sporn MB, Wible RS, Sutter TR, et al. Complete protection against aflatoxin B1-induced liver cancer with triterpenoid: DNA adduct dosimetry, molecular signature and genotoxicity threshold. Cancer Prev Res (Phila). 2014, Mar 3;
11. Sell S. The role of determined stem-cells in the cellular lineage of hepatocellular carcinoma. Int J Dev Biol. 1993, Mar;37(1):189-201.
12. Sell S. Cellular origin of hepatocellular carcinomas. Semin Cell Dev Biol. 2002, Dec;13(6):419-24.
13. Sell S, and Leffert HL. Liver cancer stem cells. J Clin Oncol. 2008, Jun 10;26(17):2800-5.
14. Bralet M-P, Pichard V, and Ferry N. Demonstration of direct lineage between hepatocytes and hepatocellular carcinoma in diethylnitrosamine-treated rats. Hepatology. 2002, Sep;36(3):623-30.
15. Avril A, Pichard V, Bralet M-P, and Ferry N. Mature hepatocytes are the source of small hepatocyte-like progenitor cells in the retrorsine model of liver injury. J Hepatol. 2004, Nov;41(5):737-43.
16. Gournay J, Auvigne I, Pichard V, Ligeza C, Bralet M-P, and Ferry N. In vivo cell lineage analysis during chemical hepatocarcinogenesis in rats using retroviral-mediated gene transfer: evidence for dedifferentiation of mature hepatocytes. Lab Invest. 2002, Jun;82(6):781-8.
17. Hanahan D, and Weinberg RA. Hallmarks of cancer: the next generation. Cell. 2011, Mar 3;144(5):646-74.
18. Trosko JE, and Kang K-S. Evolution of energy metabolism, stem cells and cancer stem cells: how the warburg and barker hypotheses might be linked. Int J Stem Cells. 2012, May;5(1):39-56.
19. Trosko JE. Evolution of energy metabolism, stem cells and cancer stem cells: how the Warburg and Barker hypothesis might be linked. BMC Proc. 2013;7(Suppl 2 Sao Paulo Advanced School of Comparative Oncology: AbstractsClaudia Aparecida Rainho, Patricia Pintor dos Reis and Silvia Regina RogattoPublication of this supplement was funded by the Sao Paulo Research Foundation (FAPESP)):K8.
20. Trosko JE. Induction of iPS cells and of cancer stem cells: the stem cell or reprogramming hypothesis of cancer? Anat Rec (Hoboken). 2014, Jan;297(1):161-73.
21. Shin S, and Kaestner KH. The origin, biology, and therapeutic potential of facultative adult hepatic progenitor cells. Curr Top Dev Biol. 2014;107269-92.
22. Rehman K, Iqbal MJ, Zahra N, and Akash MSH. Liver stem cells: from preface to advancements. Curr Stem Cell Res Ther. 2014, Jan;9(1):10-21.
23. Tanimizu N, and Mitaka T. Re-evaluation of liver stem/progenitor cells. Organogenesis. 2014, Jan 22;10(2):
24. Miyajima A, Tanaka M, and Itoh T. Stem/progenitor cells in liver development, homeostasis, regeneration, and reprogramming. Cell Stem Cell. 2014, May 1;14(5):561-74.
25. Gong P, Wang Y, Zhang J, and Wang Z. Differential hepatic stem cell proliferation and differentiation after partial hepatectomy in rats. Mol Med Rep. 2013, Oct;8(4):1005-10.
26. Jia S-Q, Ren J-J, Dong P-D, and Meng X-K. Probing the hepatic progenitor cell in human hepatocellular carcinoma. Gastroenterol Res Pract. 2013;2013145253.
27. Dang HT, Budhu A, and Wang XW. The origin of cancer stem cells. J Hepatol. 2014, Jun;60(6):1304-5.
28. He G, Dhar D, Nakagawa H, Font-Burgada J, Ogata H, Jiang Y, et al. Identification of liver cancer progenitors whose malignant progression depends on autocrine IL-6 signaling. Cell. 2013, Oct 10;155(2):384-96.
29. Caballero F, Meiss R, Gimenez A, Batlle A, and Vazquez E. Immunohistochemical analysis of heme oxygenase-1 in preneoplastic and neoplastic lesions during chemical hepatocarcinogenesis. Int J Exp Pathol. 2004, Oct;85(4):213-22.
30. Ma Q, and He X. Molecular basis of electrophilic and oxidative defense: promises and perils of Nrf2. Pharmacol Rev. 2012, Oct;64(4):1055-81.
31. Gross-Steinmeyer K, and Eaton DL. Dietary modulation of the biotransformation and genotoxicity of aflatoxin B(1). Toxicology. 2012, Sep 9;299(2-3):69-79.
32. Liby K, Yore MM, Roebuck BD, Baumgartner KJ, Honda T, Sundararajan C, et al. A novel acetylenic tricyclic bis-(cyano enone) potently induces phase 2 cytoprotective pathways and blocks liver carcinogenesis induced by aflatoxin. Cancer Res. 2008, Aug 8;68(16):6727-33.
33. Yates MS, and Kensler TW. Keap1 eye on the target: chemoprevention of liver cancer. Acta Pharmacol Sin. 2007, Sep;28(9):1331-42.
34. Liby KT, and Sporn MB. Synthetic oleanane triterpenoids: multifunctional drugs with a broad range of applications for prevention and treatment of chronic disease. Pharmacol Rev. 2012, Oct;64(4):972-1003.
35. Ikeda H, Nishi S, and Sakai M. Transcription factor Nrf2/MafK regulates rat placental glutathione S-transferase gene during hepatocarcinogenesis. Biochem J. 2004, Jun 6;380(Pt 2):515-21.
36. Haridas V, Hanausek M, Nishimura G, Soehnge H, Gaikwad A, Narog M, et al. Triterpenoid electrophiles (avicins) activate the innate stress response by redox regulation of a gene battery. J Clin Invest. 2004, Jan;113(1):65-73.
37. Kwak MK, Itoh K, Yamamoto M, Sutter TR, and Kensler TW. Role of transcription factor Nrf2 in the induction of hepatic phase 2 and antioxidative enzymes in vivo by the cancer chemoprotective agent, 3H-1, 2-dimethiole-3-thione. Mol Med. 2001, Feb;7(2):135-45.
38. Honda T, Yoshizawa H, Sundararajan C, David E, Lajoie MJ, Favaloro FG, et al. Tricyclic compounds containing nonenolizable cyano enones. A novel class of highly potent anti-inflammatory and cytoprotective agents. J Med Chem. 2011, Mar 3;54(6):1762-78.
39. Shelton P, and Jaiswal AK. The transcription factor NF-E2-related factor 2 (Nrf2): a protooncogene? FASEB J. 2013, Feb;27(2):414-23.
40. Fabregat I. Dysregulation of apoptosis in hepatocellular carcinoma cells. World J Gastroenterol. 2009, Feb 2;15(5):513-20.
41. Zhang Y-J, Chen Y, Ahsan H, Lunn RM, Lee P-H, Chen C-J, and Santella RM. Inactivation of the DNA repair gene O6-methylguanine-DNA methyltransferase by promoter hypermethylation and its relationship to aflatoxin B1-DNA adducts and p53 mutation in hepatocellular carcinoma. Int J Cancer. 2003, Feb 10;103(4):440-4.
42. Zhang Y-J, Rossner P, Chen Y, Agrawal M, Wang Q, Wang L, et al. Aflatoxin B1 and polycyclic aromatic hydrocarbon adducts, p53 mutations and p16 methylation in liver tissue and plasma of hepatocellular carcinoma patients. Int J Cancer. 2006, Sep 1;119(5):985-91.
43. Zhang Y-J, Wu H-C, Yazici H, Yu M-W, Lee P-H, and Santella RM. Global hypomethylation in hepatocellular carcinoma and its relationship to aflatoxin B(1) exposure. World J Hepatol. 2012, May 27;4(5):169-75.
44. Wu H-C, Wang Q, Yang H-I, Tsai W-Y, Chen C-J, and Santella RM. Global DNA methylation in a population with aflatoxin B1 exposure. Epigenetics. 2013, Sep;8(9):962-9.
45. Pogribny IP, Muskhelishvili L, Tryndyak VP, and Beland FA. The role of epigenetic events in genotoxic hepatocarcinogenesis induced by 2-acetylaminofluorene. Mutat Res. 2011, Jun 17;722(2):106-13.
46. Farazi PA, Glickman J, Jiang S, Yu A, Rudolph KL, and DePinho RA. Differential impact of telomere dysfunction on initiation and progression of hepatocellular carcinoma. Cancer Res. 2003, Aug 8;63(16):5021-7.
47. Golubovskaya VM, Filatov LV, Behe CI, Presnell SC, Hooth MJ, Smith GJ, and Kaufmann WK. Telomere shortening, telomerase expression, and chromosome instability in rat hepatic epithelial stem-like cells. Mol Carcinog. 1999, Mar;24(3):209-17.
48. Miura N, Horikawa I, Nishimoto A, Ohmura H, Ito H, Hirohashi S, et al. Progressive telomere shortening and telomerase reactivation during hepatocellular carcinogenesis. Cancer Genet Cytogenet. 1997, Jan;93(1):56-62.
49. Farazi PA, Glickman J, Horner J, and Depinho RA. Cooperative interactions of p53 mutation, telomere dysfunction, and chronic liver damage in hepatocellular carcinoma progression. Cancer Res. 2006, May 5;66(9):4766-73.
50. Hoare M, Das T, and Alexander G. Ageing, telomeres, senescence, and liver injury. J Hepatol. 2010, Nov;53(5):950-61.
51. Brechot C, Kremsdorf D, Soussan P, Pineau P, Dejean A, Paterlini-Brechot P, and Tiollais P. Hepatitis B virus (HBV)-related hepatocellular carcinoma (HCC): molecular mechanisms and novel paradigms. Pathol Biol (Paris). 2010, Aug;58(4):278-87.
52. Bréchot C, Gozuacik D, Murakami Y, and Paterlini-Bréchot P. Molecular bases for the development of hepatitis B virus (HBV)-related hepatocellular carcinoma (HCC). Semin Cancer Biol. 2000, Jun;10(3):211-31.
53. Yang L, Ji J, Chen Z, Wang H, and Li J. Transcriptome profiling of malignant transformed rat hepatic stem-like cells by aflatoxin B1. Neoplasma. 2014;61(2):193-204.
54. Fransvea E, Angelotti U, Antonaci S, and Giannelli G. Blocking transforming growth factor-beta up-regulates E-cadherin and reduces migration and invasion of hepatocellular carcinoma cells. Hepatology. 2008, May;47(5):1557-66.
55. McMahon JB, Richards WL, del Campo AA, Song MK, and Thorgeirsson SS. Differential effects of transforming growth factor-beta on proliferation of normal and malignant rat liver epithelial cells in culture. Cancer Res. 1986, Sep;46(9):4665-71.
56. Chapekar MS, Huggett AC, and Thorgeirsson SS. Growth modulatory effects of a liver-derived growth inhibitor, transforming growth factor beta 1, and recombinant tumor necrosis factor alpha, in normal and neoplastic cells. Exp Cell Res. 1989, Nov;185(1):247-57.
57. Lee YI, Lee S, Das GC, Park US, and Park SM. Activation of the insulin-like growth factor II transcription by aflatoxin B1 induced p53 mutant 249 is caused by activation of transcription complexes; implications for a gain-of-function during the formation of hepatocellular carcinoma. Oncogene. 2000, Aug 8;19(33):3717-26.
58. Duan X-X, Ou J-S, Li Y, Su J-J, Ou C, Yang C, et al. Dynamic expression of apoptosis-related genes during development of laboratory hepatocellular carcinoma and its relation to apoptosis. World J Gastroenterol. 2005, Aug 14;11(30):4740-4.
59. Cheung CHA, Huang C-C, Tsai F-Y, Lee JY-C, Cheng SM, Chang Y-C, et al. Survivin - biology and potential as a therapeutic target in oncology. Onco Targets Ther. 2013;61453-62.
60. Korsmeyer SJ, Shutter JR, Veis DJ, Merry DE, and Oltvai ZN. Bcl-2/Bax: a rheostat that regulates an anti-oxidant pathway and cell death. Semin Cancer Biol. 1993, Dec;4(6):327-32.
61. Monga SPS. Role and regulation of β-catenin signaling during physiological liver growth. Gene Expr. 2014;16(2):51-62.
62. Laurent-Puig P, and Zucman-Rossi J. Genetics of hepatocellular tumors. Oncogene. 2006, Jun 26;25(27):3778-86.
63. Devereux TR, Stern MC, Flake GP, Yu MC, Zhang ZQ, London SJ, and Taylor JA. CTNNB1 mutations and beta-catenin protein accumulation in human hepatocellular carcinomas associated with high exposure to aflatoxin B1. Mol Carcinog. 2001, Jun;31(2):68-73.
64. Chen Ban K, Singh H, Krishnan R, and Fong Seow H. Comparison of the expression of beta-catenin in hepatocellular carcinoma in areas with high and low levels of exposure to aflatoxin B1. J Surg Oncol. 2004, Jun 1;86(3):157-63.
65. Fang Y, Feng Y, Wu T, Srinivas S, Yang W, Fan J, et al. Aflatoxin B1 negatively regulates Wnt/β-catenin signaling pathway through activating miR-33a. PLoS One. 2013;8(8):e73004.
66. Merrick BA, Phadke DP, Auerbach SS, Mav D, Stiegelmeyer SM, Shah RR, and Tice RR. RNA-Seq profiling reveals novel hepatic gene expression pattern in aflatoxin B1 treated rats. PLoS One. 2013;8(4):e61768.
67. Roebuck BD, Liu YL, Rogers AE, Groopman JD, and Kensler TW. Protection against aflatoxin B1-induced hepatocarcinogenesis in F344 rats by 5-(2-pyrazinyl)-4-methyl-1,2-dithiole-3-thione (oltipraz): predictive role for short-term molecular dosimetry. Cancer Res. 1991, Oct 10;51(20):5501-6.
68. Bannasch P, Benner U, Enzmann H, and Hacker HJ. Tigroid cell foci and neoplastic nodules in the liver of rats treated with a single dose of aflatoxin B1. Carcinogenesis. 1985, Nov;6(11):1641-8.
69. Davidson NE, Egner PA, and Kensler TW. Transcriptional control of glutathione S-transferase gene expression by the chemoprotective agent 5-(2-pyrazinyl)-4-methyl-1,2-dithiole-3-thione (oltipraz) in rat liver. Cancer Res. 1990, Apr 4;50(8):2251-5.
70. Kensler TW, Egner PA, Trush MA, Bueding E, and Groopman JD. Modification of aflatoxin B1 binding to DNA in vivo in rats fed phenolic antioxidants, ethoxyquin and a dithiothione. Carcinogenesis. 1985, May;6(5):759-63.
71. Liu YL, Roebuck BD, Yager JD, Groopman JD, and Kensler TW. Protection by 5-(2-pyrazinyl)-4-methyl-1,2-dithiol-3-thione (oltipraz) against the hepatotoxicity of aflatoxin B1 in the rat. Toxicol Appl Pharmacol. 1988, May;93(3):442-51.
72. Kensler TW, Egner PA, Dolan PM, Groopman JD, and Roebuck BD. Mechanism of protection against aflatoxin tumorigenicity in rats fed 5-(2-pyrazinyl)-4-methyl-1,2-dithiol-3-thione (oltipraz) and related 1,2-dithiol-3-thiones and 1,2-dithiol-3-ones. Cancer Res. 1987, Aug 8;47(16):4271-7.
73. Ansher SS, Dolan P, and Bueding E. Biochemical effects of dithiolthiones. Food Chem Toxicol. 1986, May;24(5):405-15.
74. Sparfel L, Langouët S, Fautrel A, Salles B, and Guillouzo A. Investigations on the effects of oltipraz on the nucleotide excision repair in the liver. Biochem Pharmacol. 2002, Feb 15;63(4):745-9.
75. Kensler TW, Gange SJ, Egner PA, Dolan PM, Muñoz A, Groopman JD, et al. Predictive value of molecular dosimetry: individual versus group effects of oltipraz on aflatoxin-albumin adducts and risk of liver cancer. Cancer Epidemiol Biomarkers Prev. 1997, Aug;6(8):603-10.
76. Scholl PF, McCoy L, Kensler TW, and Groopman JD. Quantitative analysis and chronic dosimetry of the aflatoxin B1 plasma albumin adduct Lys-AFB1 in rats by isotope dilution mass spectrometry. Chem Res Toxicol. 2006, Jan;19(1):44-9.
77. Hulla JE, Chen ZY, and Eaton DL. Aflatoxin B1-induced rat hepatic hyperplastic nodules do not exhibit a site-specific mutation within the p53 gene. Cancer Res. 1993, Jan 1;53(1):9-11.
78. Chao HK, Tsai TF, Lin CS, and Su TS. Evidence that mutational activation of the ras genes may not be involved in aflatoxin B(1)-induced human hepatocarcinogenesis, based on sequence analysis of the ras and p53 genes. Mol Carcinog. 1999, Oct;26(2):69-73.
79. Ghebranious N, and Sell S. The mouse equivalent of the human p53ser249 mutation p53ser246 enhances aflatoxin hepatocarcinogenesis in hepatitis B surface antigen transgenic and p53 heterozygous null mice. Hepatology. 1998, Apr;27(4):967-73.
80. Gouas DA, Shi H, Hautefeuille AH, Ortiz-Cuaran SL, Legros PC, Szymanska KJ, et al. Effects of the TP53 p.R249S mutant on proliferation and clonogenic properties in human hepatocellular carcinoma cell lines: interaction with hepatitis B virus X protein. Carcinogenesis. 2010, Aug;31(8):1475-82.
81. Kew MC. Synergistic interaction between aflatoxin B1 and hepatitis B virus in hepatocarcinogenesis. Liver Int. 2003, Dec;23(6):405-9.
82. Beer DG, and Pitot HC. Biological markers characterizing the development of preneoplastic and neoplastic lesions in rodent liver. Arch Toxicol Suppl. 1987;1068-80.
83. Dragan Y, Teeguarden J, Campbell H, Hsia S, and Pitot H. The quantitation of altered hepatic foci during multistage hepatocarcinogenesis in the rat: transforming growth factor alpha expression as a marker for the stage of progression. Cancer Lett. 1995, Jun 29;93(1):73-83.
84. Goldsworthy TL, Hanigan MH, and Pitot HC. Models of hepatocarcinogenesis in the rat--contrasts and comparisons. Crit Rev Toxicol. 1986;17(1):61-89.
85. Pitot HC. Altered hepatic foci: their role in murine hepatocarcinogenesis. Annu Rev Pharmacol Toxicol. 1990;30465-500.
86. Pitot HC, Dragan Y, Xu YH, Pyron M, Laufer C, and Rizvi T. Role of altered hepatic foci in the stages of carcinogenesis. Prog Clin Biol Res. 1990;340D81-95.
87. Sargent L, Xu YH, Sattler GL, Meisner L, and Pitot HC. Ploidy and karyotype of hepatocytes isolated from enzyme-altered foci in two different protocols of multistage hepatocarcinogenesis in the rat. Carcinogenesis. 1989, Feb;10(2):387-91.
88. Newberne PM, and Rogers AE. Carcinoma, thymidine uptake, and mitosis in the livers of rats exposed to aflatoxin. N Z Med J. 1968, Jan;67(426):Suppl:8-17.
89. Newberne PM. Experimental hepatocellular carcinogenesis. Cancer Res. 1976, Jul;36(7 PT 2):2573-8.
90. Nishizumi M, Albert RE, Burns FJ, and Bilger L. Hepatic cell loss and proliferation induced by N-2-fluorenylacetamide, diethylnitrosamine, and aflatoxin B1 in relation to hepatoma induction. Br J Cancer. 1977, Aug;36(2):192-7.
91. Manson MM, and Neal GE. The influence of partial hepatectomy on the biphasic response of gamma glutamyl transpeptidase to aflatoxin B1. Cancer Lett. 1984, Nov;25(1):81-7.
92. Godlewski CE, Boyd JN, Sherman WK, Anderson JL, and Stoewsand GS. Hepatic glutathione S-transferase activity and aflatoxin B1-induced enzyme altered foci in rats fed fractions of brussels sprouts. Cancer Lett. 1985, Sep 15;28(2):151-7.
93. Fischer G. Increased UDP-glucuronyltransferase and gamma-glutamyltranspeptidase in enzyme-altered rat liver lesions produced by low doses of aflatoxin B1. Virchows Arch B Cell Pathol Incl Mol Pathol. 1986;51(5):443-60.
94. Fischer G, Domingo M, Lodder D, Katz N, Reinacher M, and Eigenbrodt E. Immunohistochemical demonstration of decreased L-pyruvate kinase in enzyme altered rat liver lesions produced by different carcinogens. Virchows Arch B Cell Pathol Incl Mol Pathol. 1987;53(6):359-64.
95. Gil R, Callaghan R, Boix J, Pellin A, and Llombart-Bosch A. Morphometric and cytophotometric nuclear analysis of altered hepatocyte foci induced by N-nitrosomorpholine (NNM) and aflatoxin B1 (AFB1) in liver of Wistar rats. Virchows Arch B Cell Pathol Incl Mol Pathol. 1988;54(6):341-9.
96. Youngman LD, and Campbell TC. Attenuation of preneoplastic lesion development by dietary protein intervention: apparent persistence and regression. Cancer Lett. 1992, Sep 30;66(2):165-74.